# sigK regulon

Organism: Mycobacterium tuberculosis H37Rv
Source: Abasy Atlas

Activated targets (2):
- sigC, ECF RNA polymerase sigma factor SigC: strong evidence
- sigK, ECF RNA polymerase sigma factor SigK: strong evidence

Targets with no stated sign (3):
- PE22, PE family protein PE22: weak evidence
- rpmD, 50S ribosomal protein L30: weak evidence
- Rv2132, hypothetical protein: weak evidence

Regulator gene: ECF RNA polymerase sigma factor SigK
